Glycosaminoglycan biosynthesis - heparan sulfate / heparin (KEGG pathway; reactions matched in BKMS-react)

- galactosylgalactosylxylosylprotein 3-beta-glucuronosyltransferase (EC 2.4.1.135) [Homo sapiens B3GAT1, B3GAT2, B3GAT3; Mus musculus B3gat1, B3gat2, B3gat3]: UDP-glucuronate + 3-beta-D-galactosyl-4-beta-D-galactosyl-O-beta-D-xylosylprotein = UDP + 3-beta-D-glucuronosyl-3-beta-D-galactosyl-4-beta-D-galactosyl-O-beta-D-xylosylprotein
   note: natural substrates, protein
   ids: KEGG R04607,R05928; BRENDA BR36937,BS386743
- glucuronosyl-galactosyl-proteoglycan 4-alpha-N-acetylglucosaminyltransferase (EC 2.4.1.223) [Homo sapiens EXTL2, EXTL3; Mus musculus Extl2, Extl3]: UDP-N-acetyl-D-glucosamine + beta-D-GlcA-(1->3)-beta-D-Gal-(1->3)-beta-D-Gal-(1->4)-beta-D-Xyl-1-Ser <=> UDP + alpha-D-GlcNAc-(1->4)-beta-D-GlcA-(1->3)-beta-D-Gal-(1->3)-beta-D-Gal-(1->4)-beta-D-Xyl-1-Ser
   note: EXTL2, EXTL3; natural substrates, protein
   ids: KEGG R05930,R07397; BRENDA BR47490
- glucuronosyl-N-acetylglucosaminyl-proteoglycan 4-alpha-N-acetylglucosaminyltransferase (EC 2.4.1.224) [Homo sapiens EXT2, EXTL1; Mus musculus Ext2, Extl1]: UDP-N-acetyl-D-glucosamine + beta-D-GlcA-(1->4)-alpha-D-GlcNAc-(1->4)-beta-D-GlcA-(1->3)-beta-D-Gal-(1->3)-beta-D-Gal-(1->4)-beta-D-Xyl-1-Ser <=> UDP + alpha-D-GlcNAc-(1->4)-beta-D-GlcA-(1->4)-alpha-D-GlcNAc-(1->4)-beta-D-GlcA-(1->3)-beta-D-Gal-(1->3)-beta-D-Gal-(1->4)-beta-D-Xyl-1-Ser
   note: EXTL1, EXTL3; natural substrates
   ids: KEGG R05936
- protein xylosyltransferase (EC 2.4.2.26) [Homo sapiens XYLT1, XYLT2; Mus musculus Xylt1, Xylt2]; EGF-domain serine xylosyltransferase (EC 2.4.2.63) [Homo sapiens POGLUT1; Mus musculus Poglut1]: UDP-D-xylose + [Protein]-L-serine <=> UDP + beta-D-Xyl-1-Ser
   note: natural substrates, protein
   ids: KEGG R05925; MetaCyc 2.4.2.26-RXN
- xylosylprotein 4-beta-galactosyltransferase (EC 2.4.1.133) [Homo sapiens B4GALT7; Mus musculus B4galt7]: UDP-D-galactose + beta-D-Xyl-1-Ser <=> UDP + beta-D-Gal-(1->4)-beta-D-Xyl-1-Ser
   note: natural substrates, protein
   ids: KEGG R05926
- galactosylxylosylprotein 3-beta-galactosyltransferase (EC 2.4.1.134) [Homo sapiens B3GALT6; Mus musculus B3galt6]: UDP-D-galactose + beta-D-Gal-(1->4)-beta-D-Xyl-1-Ser <=> UDP + beta-D-Gal-(1->3)-beta-D-Gal-(1->4)-beta-D-Xyl-1-Ser
   note: natural substrates, protein
   ids: KEGG R05927
- N-acetylglucosaminyl-proteoglycan 4-beta-glucuronosyltransferase (EC 2.4.1.225) [Homo sapiens EXT1; Mus musculus Ext1]: UDP-D-glucuronate + alpha-D-GlcNAc-(1->4)-beta-D-GlcA-(1->3)-beta-D-Gal-(1->3)-beta-D-Gal-(1->4)-beta-D-Xyl-1-Ser <=> UDP + beta-D-GlcA-(1->4)-alpha-D-GlcNAc-(1->4)-beta-D-GlcA-(1->3)-beta-D-Gal-(1->3)-beta-D-Gal-(1->4)-beta-D-Xyl-1-Ser
   note: natural substrates
   ids: KEGG R05935
Gene names in square brackets are Swiss-Prot proteins with that EC number.